PRDM12: pathway-derived functional interactions
Reactome functional interaction network. Organism: Homo sapiens.

- PRDM12 is acted on by [expression control] CTBP2, SUZ12.